Heterogeneous Causes of Cushing Syndrome Resulting From Primary Macronodular Adrenal Hyperplasia (PMAH)
An Overview of the Heterogeneous Causes of Cushing Syndrome Resulting From Primary Macronodular Adrenal Hyperplasia (PMAH). Helaine Laiz Silva Charchar, et al. J Endocr Soc. 2022 May 1;6(5):bvac041. PMC8989153, F1

Major pathophysiological mechanisms in the development of PMAH. In normal adrenocortical cells, ACTH binds to MC2R, activating the Gs-protein, leading to activation of the cAMP/PKA signaling pathway, thereby culminating in adrenal steroidogenesis. In PMAH, various hormone receptors bind to their respective aberrant membrane receptors coupled to assorted G-proteins, thereby activating the AC-cAMP signaling pathways. The inactivating mutations of ARMC5 prevent its pro-apoptotic function and decreases steroidogenic enzyme expression that is probably involved in adrenal hyperplasia; however, this mechanism is unclear. Loss of KDM1A leads to persistent histone methylation, resulting in aberrant transcriptional activation. Abbreviations: AC, adenylate cyclase; AT1R, angiotensin-II receptor; AVPR, arginine vasopressin receptor; C, catalytic subunits; CREB, cAMP response element-binding protein; GIPR, gastric inhibitory polypeptide receptor; Gq/i, G-protein alpha subunit; Gs-protein, stimulatory G-protein; HTR, 5-hydroxytryptamine receptor, serotonin receptor; LHCGR, luteinizing hormone/choriogonadotropin receptor; MC2R, melanocortin 2 receptor; N, nucleus; PDE, phosphodiesterases; PKA, protein kinase A; PMAH, primary macronodular adrenal hyperplasia; R, regulatory subunits. Adapted with permission of Bioscientifica Limited, from Fragoso MC, Alencar GA, Lerario AM, Bourdeau I, Almeida MQ, Mendonca BB, et al. Genetics of primary macronodular adrenal hyperplasia. J Endocrinol. 2015;224(1):R31-R43.; permission conveyed through Copyright Clearance Center, Inc.

Possible Homo sapiens genes, matched automatically to the figure's text: KDM1A, GIPR, MC2R, HTR7, TRO, ARMC5, HTR4, AVPR2, LHCGR
